RAM2, bifunctional protein farnesyltransferase/protein geranylgeranyltransferase (Saccharomyces cerevisiae S288c)
============================================================

Lipid-related gene in the LIPID MAPS Proteome Database (LMP007040). Gene ID 853849. UniProt P29703.

Synonyms: -
EC Number: 2.5.1.58
Catalytic Activity: Farnesyl diphosphate + protein-cysteine = S- farnesyl protein + diphosphate.
Catalytic Activity: Geranylgeranyl diphosphate + protein-cysteine = S-geranylgeranyl-protein + diphosphate.
Function: Catalyzes the transfer of a farnesyl or geranyl-geranyl moiety from farnesyl or geranyl-geranyl diphosphate to a cysteine at the fourth position from the C-terminus of several proteins having the C-terminal sequence Cys-aliphatic-aliphatic-X. The alpha subunit is thought to participate in a stable complex with the substrate. The beta subunit binds the peptide substrate.
Similarity: Belongs to the protein prenyltransferase subunit alpha family
Similarity: Belongs to the protein prenyltransferase subunit alpha family. {ECO:0000305}.
Similarity: Contains 5 PFTA repeats. {ECO:0000255 PROSITE- ProRule:PRU00488}.
Subunit: Heterodimer of an alpha and a beta subunit.
KEGG pathways: Terpenoid backbone biosynthesis
GO function: CAAX-protein geranylgeranyltransferase activity (IDA); protein farnesyltransferase activity (IDA); protein geranylgeranyltransferase activity (IDA)
GO process: peptide pheromone maturation (IDA); protein farnesylation (IDA); protein geranylgeranylation (IDA)
GO component: CAAX-protein geranylgeranyltransferase complex (IDA); protein farnesyltransferase complex (IDA)
Domains: Protein prenyltransferase, alpha subunit